ATP-dependent RNA helicase DDX42 (gene DDX42, UniProt Q86XP3, HMDBP11675, locus 17q23.3); also called DEAD box protein 42, RNA helicase-like protein, RNA helicase-related protein, SF3b DEAD box protein, Splicing factor 3B-associated 125 kDa protein, RHELP, RNAHP, SF3b125

Organism: Homo sapiens
EC: 3.6.4.13
Specific function: ATP-dependent RNA helicase. Binds to partially double-stranded RNAs (dsRNAs) in order to unwind RNA secondary structures. Unwinding is promoted in the presence of single-strand binding proteins. Mediates also RNA duplex formation thereby displacing the single-strand RNA binding protein. ATP and ADP modulate its activity: ATP binding and hydrolysis by DDX42 triggers RNA strand separation, whereas the ADP-bound form of the protein triggers annealing of complementary RNA strands. Involved in the survival of cells by interacting with TP53BP2 and thereby counteracting the apoptosis-stimulating activity of TP53BP2. Relocalizes TP53BP2 to the cytoplasm.

Pathways:
Spliceosome (map03040)

Associated metabolites:
Adenosine triphosphate; Water; ADP; Phosphate

Gene Ontology:
Biological process: protein localization
Cellular component: cytoplasm; nucleus; nuclear speck; Cajal body
Molecular function: ATP binding; RNA binding; ATP-dependent helicase activity